N-(5Z,8Z,11Z,14Z-eicosatetraenoyl)-ethanolamine + reduced [NADPH--hemoprotein reductase] + O2 = N-(5,6-epoxy-8Z,11Z,14Z-eicosatrienoyl)-ethanolamine + oxidized [NADPH--hemoprotein reductase] + H2O + H(+)
Rhea reaction RHEA:53156

Participants:
- N-(5Z,8Z,11Z,14Z-eicosatetraenoyl)-ethanolamine [anandamide]: CHEBI:2700; formula C22H37NO2, charge 0; SMILES CCCCC/C=C\C/C=C\C/C=C\C/C=C\CCCC(=O)NCCO
- reduced [NADPH--hemoprotein reductase]: GENERIC:11964; reactive part FMNH2 (CHEBI:57618)
- O2 [dioxygen]: CHEBI:15379; formula O2, charge 0; SMILES O=O
- N-(5,6-epoxy-8Z,11Z,14Z-eicosatrienoyl)-ethanolamine [N-[(8Z,11Z,14Z)-5,6-epoxyicosatrienoyl]ethanolamine]: CHEBI:136988; formula C22H37NO3, charge 0; SMILES CCCCC/C=C\C/C=C\C/C=C\CC1OC1CCCC(=O)NCCO
- oxidized [NADPH--hemoprotein reductase]: GENERIC:11965; reactive part FMN (CHEBI:58210)
- H2O [water]: CHEBI:15377; formula H2O, charge 0; SMILES O
- H(+) [hydron]: CHEBI:15378; formula H, charge 1; SMILES [H+]
Reaction SMILES (left to right): CCCCC/C=C\C/C=C\C/C=C\C/C=C\CCCC(=O)NCCO.CC1=C(C)C=C2C(=C1)NC1=C(NC(=O)NC1=O)N2C[C@H](O)[C@H](O)[C@H](O)COP(=O)([O-])[O-].O=O>>CCCCC/C=C\C/C=C\C/C=C\CC1OC1CCCC(=O)NCCO.CC1=C(C)C=C2C(=C1)/N=C1/C(=O)[N-]C(=O)N=C1N2C[C@H](O)[C@H](O)[C@H](O)COP(=O)([O-])[O-].[H]O[H].[H+]
Status: approved, chemically balanced.

Literature: PMID:20702771
